Isopentenyl diphosphate biosynthesis via DXP pathway in Colwellia psychrerythraea (strain 34H / ATCC BAA-681) (Vibrio psychroerythus)

Class: Isoprenoid biosynthesis

Sub-pathway: isopentenyl diphosphate from 1-deoxy-D-xylulose 5-phosphate
Step 1 of 6: 1-deoxy-D-xylulose 5-phosphate reductoisomerase, gene dxr (CPS_1559), UniProt Q485G4, EC 1.1.1.267
  1-deoxy-D-xylulose 5-phosphate + NADPH + H(+) => 2-C-methyl-D-erythritol 4-phosphate + NADP(+) [RHEA:13717]
  Cofactors: Mg(2+), Mn(2+)
  Function: Catalyzes the NADPH-dependent rearrangement and reduction of 1-deoxy-D-xylulose-5-phosphate (DXP) to 2-C-methyl-D-erythritol 4-phosphate (MEP).
  Evidence for the pathway: by sequence model
Step 2 of 6: 2-C-methyl-D-erythritol 4-phosphate cytidylyltransferase, gene ispD (CPS_1072), UniProt Q487E9, EC 2.7.7.60
  2-C-methyl-D-erythritol 4-phosphate + CTP + H(+) = 4-CDP-2-C-methyl-D-erythritol + diphosphate [RHEA:13429]
  Evidence for the pathway: by sequence model
Step 3 of 6: 4-diphosphocytidyl-2-C-methyl-D-erythritol kinase, gene ispE (CPS_3556), UniProt Q47Y90, EC 2.7.1.148
  4-CDP-2-C-methyl-D-erythritol + ATP = 4-CDP-2-C-methyl-D-erythritol 2-phosphate + ADP + H(+) [RHEA:18437]
  Function: Catalyzes the phosphorylation of the position 2 hydroxy group of 4-diphosphocytidyl-2C-methyl-D-erythritol.
  Evidence for the pathway: by sequence model
Step 4 of 6: 2-C-methyl-D-erythritol 2,4-cyclodiphosphate synthase, gene ispF (CPS_1073), UniProt Q487E8, EC 4.6.1.12
  4-CDP-2-C-methyl-D-erythritol 2-phosphate = 2-C-methyl-D-erythritol 2,4-cyclic diphosphate + CMP [RHEA:23864]
  Cofactors: a divalent metal cation
  Evidence for the pathway: by sequence model
Step 5 of 6: 4-hydroxy-3-methylbut-2-en-1-yl diphosphate synthase (flavodoxin), gene ispG (CPS_4252), UniProt Q47WC0, EC 1.17.7.3
  (2E)-4-hydroxy-3-methylbut-2-enyl diphosphate + oxidized [flavodoxin] + H2O + 2 H(+) = 2-C-methyl-D-erythritol 2,4-cyclic diphosphate + reduced [flavodoxin] [RHEA:43604]
  Cofactors: [4Fe-4S] cluster
  Evidence for the pathway: by sequence model
Step 6 of 6: 4-hydroxy-3-methylbut-2-enyl diphosphate reductase, gene ispH (CPS_1211), UniProt Q486R1, EC 1.17.7.4
  isopentenyl diphosphate + 2 oxidized [2Fe-2S]-[ferredoxin] + H2O = (2E)-4-hydroxy-3-methylbut-2-enyl diphosphate + 2 reduced [2Fe-2S]-[ferredoxin] + 2 H(+) [RHEA:24488]
  dimethylallyl diphosphate + 2 oxidized [2Fe-2S]-[ferredoxin] + H2O = (2E)-4-hydroxy-3-methylbut-2-enyl diphosphate + 2 reduced [2Fe-2S]-[ferredoxin] + 2 H(+) [RHEA:24825]
  Cofactors: [4Fe-4S] cluster
  Function: Catalyzes the conversion of 1-hydroxy-2-methyl-2-(E)-butenyl 4-diphosphate (HMBPP) into a mixture of isopentenyl diphosphate (IPP) and dimethylallyl diphosphate (DMAPP). Acts in the terminal step of the DOXP/MEP pathway for isoprenoid precursor biosynthesis.
  Evidence for the pathway: by sequence model
